CGP 13501
Danio rerio, Comparative Toxicogenomics Database, MeSH C438608

Effects on cell and tissue processes:
- CGP 13501 results in decreased chemosensory behavior (PMID 29499247)
- CGP 13501 results in decreased positive regulation of locomotion involved in locomotory behavior (PMID 29499247)
